Organism: Rickettsia canadensis (strain McKiel)

Sub-pathway: protoheme from protoporphyrin-IX
Step 1 of 1: Ferrochelatase, gene hemH (A1E_05670), UniProt A8F0B2, EC 4.98.1.1
  heme b + 2 H(+) = protoporphyrin IX + Fe(2+) [RHEA:22584]
  Location: Cytoplasm
  Evidence for the pathway: by sequence model

Pathway: protoheme biosynthesis (porphyrin-containing compound metabolism) in Rickettsia canadensis (strain McKiel).
